fluoride(in) = fluoride(out)
Rhea reaction RHEA:76159 (part 1 of 3)

Left side:
- fluoride (inside): CHEBI:17051; formula F, charge -1; SMILES [F-]
Right side:
- fluoride (outside): CHEBI:17051; formula F, charge -1; SMILES [F-]
Reaction SMILES (left to right): [F-]>>[F-]
Status: approved, transport across a membrane, chemically balanced.
Cross-references: Reactome R-HSA-432034.4; Reactome R-HSA-432036.5; EcoCyc TRANS-RXN0-498; MetaCyc TRANS-RXN0-498

Enzymes curated in Swiss-Prot (555 proteins, 441 organisms):
- Bordetella pertussis (strain Tohama I / ATCC BAA-589 / NCTC 13251): fluC, Fluoride-specific ion channel FluC (Q7VYU0; physiological direction left-to-right; experimental; PMID:23991286, PMID:26344196)
- Escherichia coli (strain K12): fluC, Fluoride-specific ion channel FluC (P37002; physiological direction left-to-right; experimental; PMID:25156118)
- Escherichia coli O1:K1 / APEC: fluC, Fluoride-specific ion channel FluC (A0A0H2XLA2; physiological direction left-to-right; experimental; PMID:23991286)
- Homo sapiens (Human): GPHRA, Golgi pH regulator A (B7ZAQ6; experimental; PMID:18794847); CLIC1, Chloride intracellular channel protein 1 (O00299; experimental; PMID:16339885); CLDN4, Claudin-4 (O14493; by similarity); GPHRB, Golgi pH regulator B (P0CG08; experimental; PMID:18794847); CLDN8, Claudin-8 (P56748; by similarity); CLDN17, Claudin-17 (P56750; experimental; PMID:22402829); MFSD8, Major facilitator superfamily domain-containing protein 8 (Q8NHS3; physiological direction right-to-left; experimental; PMID:34910516); CLCC1, Chloride channel CLIC-like protein 1 (Q96S66; by similarity); CLIC4, Chloride intracellular channel protein 4 (Q9Y696; by similarity)
- Lactobacillus acidophilus (strain ATCC 700396 / NCK56 / N2 / NCFM): fluC2, Fluoride-specific ion channel FluC 2 (Q5FKD1; physiological direction left-to-right; experimental; PMID:23991286); fluC1, Fluoride-specific ion channel FluC 1 (Q5FKD2; physiological direction left-to-right; experimental; PMID:23991286)
- Mus musculus (Mouse): Cldn4, Claudin-4 (O35054; curator inference; PMID:20921420); Mfsd8, Major facilitator superfamily domain-containing protein 8 (Q8BH31; physiological direction right-to-left; by similarity); Gphr, Golgi pH regulator (Q8BS95; by similarity); Cldn17, Claudin-17 (Q8BXA6; by similarity); Clcc1, Chloride channel CLIC-like protein 1 (Q99LI2; experimental; PMID:37142673); Clic4, Chloride intracellular channel protein 4 (Q9QYB1; by similarity); Clic1, Chloride intracellular channel protein 1 (Q9Z1Q5; by similarity); Cldn8, Claudin-8 (Q9Z260; curator inference; PMID:20921420)
- Rattus norvegicus (Rat): Clic1, Chloride intracellular channel protein 1 (Q6MG61; by similarity); Clcc1, Chloride channel CLIC-like protein 1 (Q9WU61; by similarity); Clic4, Chloride intracellular channel protein 4 (Q9Z0W7; experimental; PMID:17453412)
- Saccharomyces cerevisiae (strain ATCC 204508 / S288c) (Baker's yeast): FEX1, Fluoride export protein 1 (Q08913; physiological direction left-to-right; experimental; PMID:26055717, PMID:24173035); FEX2, Fluoride export protein 2 (Q08991; physiological direction left-to-right; experimental; PMID:26055717, PMID:24173035)
- Acidithiobacillus ferrooxidans (strain ATCC 23270 / DSM 14882 / CIP 104768 / NCIMB 8455) (Ferrobacillus ferrooxidans (strain ATCC 23270)): fluC, Fluoride-specific ion channel FluC (B7J9Q0; physiological direction left-to-right; by sequence model)
- Acidithiobacillus ferrooxidans (strain ATCC 53993 / BNL-5-31) (Leptospirillum ferrooxidans (ATCC 53993)): fluC, Fluoride-specific ion channel FluC (B5EPU0; physiological direction left-to-right; by sequence model)
- Acidobacterium capsulatum (strain ATCC 51196 / DSM 11244 / BCRC 80197 / JCM 7670 / NBRC 15755 / NCIMB 13165 / 161): fluC, Fluoride-specific ion channel FluC (C1F686; physiological direction left-to-right; by sequence model)
- Acinetobacter baumannii (strain AB0057): fluC, Fluoride-specific ion channel FluC (B7I4B4; physiological direction left-to-right; by sequence model)
- Acinetobacter baumannii (strain AB307-0294): fluC, Fluoride-specific ion channel FluC (B7H0W5; physiological direction left-to-right; by sequence model)
- Acinetobacter baumannii (strain ACICU): fluC, Fluoride-specific ion channel FluC (B2I2S5; physiological direction left-to-right; by sequence model)
- Acinetobacter baumannii (strain ATCC 17978 / DSM 105126 / CIP 53.77 / LMG 1025 / NCDC KC755 / 5377): fluC, Fluoride-specific ion channel FluC (A3M1Q4; physiological direction left-to-right; by sequence model)
- Acinetobacter baumannii (strain AYE): fluC, Fluoride-specific ion channel FluC (B0VEC3; physiological direction left-to-right; by sequence model)
- Acinetobacter baumannii (strain SDF): fluC, Fluoride-specific ion channel FluC (B0VLD4; physiological direction left-to-right; by sequence model)
- Acinetobacter baylyi (strain ATCC 33305 / BD413 / ADP1): fluC, Fluoride-specific ion channel FluC (Q6FF10; physiological direction left-to-right; by sequence model)
- Aeromonas salmonicida (strain A449): fluC, Fluoride-specific ion channel FluC (A4STL2; physiological direction left-to-right; by sequence model)
- Agrobacterium fabrum (strain C58 / ATCC 33970) (Agrobacterium tumefaciens (strain C58)): fluC, Fluoride-specific ion channel FluC (Q8UFC8; physiological direction left-to-right; by sequence model)
- Albidiferax ferrireducens (strain ATCC BAA-621 / DSM 15236 / T118) (Rhodoferax ferrireducens): fluC, Fluoride-specific ion channel FluC (Q21Y62; physiological direction left-to-right; by sequence model)
- Aliivibrio salmonicida (strain LFI1238) (Vibrio salmonicida (strain LFI1238)): fluC, Fluoride-specific ion channel FluC (B6EGU9; physiological direction left-to-right; by sequence model)
- Alteromonas mediterranea (strain DSM 17117 / CIP 110805 / LMG 28347 / Deep ecotype): fluC, Fluoride-specific ion channel FluC (B4RZU1; physiological direction left-to-right; by sequence model)
- Anaeromyxobacter dehalogenans (strain 2CP-C): fluC, Fluoride-specific ion channel FluC (Q2IF90; physiological direction left-to-right; by sequence model)
- Anaeromyxobacter dehalogenans (strain ATCC BAA-258 / DSM 21875 / 2CP-1): fluC, Fluoride-specific ion channel FluC (B8J670; physiological direction left-to-right; by sequence model)
- Anaeromyxobacter sp. (strain K): fluC, Fluoride-specific ion channel FluC (B4UCE4; physiological direction left-to-right; by sequence model)
- Aquifex aeolicus (strain VF5): fluC, Fluoride-specific ion channel FluC (O66757; physiological direction left-to-right; by sequence model)
- Aromatoleum aromaticum (strain DSM 19018 / LMG 30748 / EbN1) (Azoarcus sp. (strain EbN1)): fluC, Fluoride-specific ion channel FluC (Q5P2N0; physiological direction left-to-right; by sequence model)
- Azobacteroides pseudotrichonymphae genomovar. CFP2: fluC, Fluoride-specific ion channel FluC (B6YRY9; physiological direction left-to-right; by sequence model)
- Azotobacter vinelandii (strain DJ / ATCC BAA-1303): fluC, Fluoride-specific ion channel FluC (C1DKY9; physiological direction left-to-right; by sequence model)
- Bacillus anthracis: fluC2, Fluoride-specific ion channel FluC 2 (Q81XC0; physiological direction left-to-right; by sequence model); fluC1, Fluoride-specific ion channel FluC 1 (Q81XC1; physiological direction left-to-right; by sequence model)
- Bacillus cereus (strain ATCC 10987 / NRS 248): fluC1, Fluoride-specific ion channel FluC 1 (P61386; physiological direction left-to-right; by sequence model); fluC2, Fluoride-specific ion channel FluC 2 (P61387; physiological direction left-to-right; by sequence model)
- Bacillus cereus (strain ATCC 14579 / DSM 31 / CCUG 7414 / JCM 2152 / NBRC 15305 / NCIMB 9373 / NCTC 2599 / NRRL B-3711): fluC2, Fluoride-specific ion channel FluC 2 (Q815R5; physiological direction left-to-right; by sequence model); fluC1, Fluoride-specific ion channel FluC 1 (Q815R6; physiological direction left-to-right; by sequence model)
- Bacillus cereus (strain ZK / E33L): fluC2, Fluoride-specific ion channel FluC 2 (Q631P3; physiological direction left-to-right; by sequence model); fluC1, Fluoride-specific ion channel FluC 1 (Q631P4; physiological direction left-to-right; by sequence model)
- Bacillus licheniformis (strain ATCC 14580 / DSM 13 / JCM 2505 / CCUG 7422 / NBRC 12200 / NCIMB 9375 / NCTC 10341 / NRRL NRS-1264 / Gibson 46): fluC2, Fluoride-specific ion channel FluC 2 (Q65LX3; physiological direction left-to-right; by sequence model); fluC1, Fluoride-specific ion channel FluC 1 (Q65LX4; physiological direction left-to-right; by sequence model)
- Bacillus subtilis (strain 168): fluC1, Fluoride-specific ion channel FluC 1 (O07590; physiological direction left-to-right; by sequence model); fluC2, Fluoride-specific ion channel FluC 2 (O07591; physiological direction left-to-right; by sequence model)
- Bacillus thuringiensis subsp. konkukian (strain 97-27): fluC2, Fluoride-specific ion channel FluC 2 (Q6HBI2; physiological direction left-to-right; by sequence model); fluC1, Fluoride-specific ion channel FluC 1 (Q6HBI3; physiological direction left-to-right; by sequence model)
- Bacteroides fragilis (strain ATCC 25285 / DSM 2151 / CCUG 4856 / JCM 11019 / LMG 10263 / NCTC 9343 / Onslow / VPI 2553 / EN-2): fluC, Fluoride-specific ion channel FluC (Q5LG62; physiological direction left-to-right; by sequence model)
- Bacteroides fragilis (strain YCH46): fluC, Fluoride-specific ion channel FluC (Q64X36; physiological direction left-to-right; by sequence model)
- Bacteroides thetaiotaomicron (strain ATCC 29148 / DSM 2079 / JCM 5827 / CCUG 10774 / NCTC 10582 / VPI-5482 / E50): fluC, Fluoride-specific ion channel FluC (Q89Z03; physiological direction left-to-right; by sequence model)
- Beijerinckia indica subsp. indica (strain ATCC 9039 / DSM 1715 / NCIMB 8712): fluC, Fluoride-specific ion channel FluC (B2IK19; physiological direction left-to-right; by sequence model)
- Bifidobacterium longum (strain NCC 2705): fluC3, Fluoride-specific ion channel FluC 3 (Q8G5C2; physiological direction left-to-right; by sequence model); fluC2, Fluoride-specific ion channel FluC 2 (Q8G5C3; physiological direction left-to-right; by sequence model); fluC1, Fluoride-specific ion channel FluC 1 (Q8G6U1; physiological direction left-to-right; by sequence model)
- Bordetella avium (strain 197N): fluC, Fluoride-specific ion channel FluC (Q2KXU0; physiological direction left-to-right; by sequence model)
- Bordetella bronchiseptica (strain ATCC BAA-588 / NCTC 13252 / RB50) (Alcaligenes bronchisepticus): fluC, Fluoride-specific ion channel FluC (Q7WHD3; physiological direction left-to-right; by sequence model)
- Bordetella parapertussis (strain 12822 / ATCC BAA-587 / NCTC 13253): fluC, Fluoride-specific ion channel FluC (Q7W9D1; physiological direction left-to-right; by sequence model)
- Bordetella petrii (strain ATCC BAA-461 / DSM 12804 / CCUG 43448 / CIP 107267 / Se-1111R): fluC, Fluoride-specific ion channel FluC (A9IU75; physiological direction left-to-right; by sequence model)
- Bos taurus (Bovine): CLCC1, Chloride channel CLIC-like protein 1 (Q1LZF8; by similarity); GPHR, Golgi pH regulator (Q5BIM9; by similarity); CLIC1, Chloride intracellular channel protein 1 (Q5E9B7; by similarity); CLIC4, Chloride intracellular channel protein 4 (Q9XSA7; by similarity)
- Bradyrhizobium diazoefficiens (strain JCM 10833 / BCRC 13528 / IAM 13628 / NBRC 14792 / USDA 110): fluC2, Fluoride-specific ion channel FluC 2 (Q89RX3; physiological direction left-to-right; by sequence model); fluC1, Fluoride-specific ion channel FluC 1 (Q89RX4; physiological direction left-to-right; by sequence model)
- Brucella abortus biovar 1 (strain 9-941): fluC4, Fluoride-specific ion channel FluC 4 (Q578U0; physiological direction left-to-right; by sequence model); fluC3, Fluoride-specific ion channel FluC 3 (Q578U1; physiological direction left-to-right; by sequence model); fluC2, Fluoride-specific ion channel FluC 2 (Q57CD6; physiological direction left-to-right; by sequence model); fluC1, Fluoride-specific ion channel FluC 1 (Q57CD7; physiological direction left-to-right; by sequence model)
- Brucella anthropi (strain ATCC 49188 / DSM 6882 / CCUG 24695 / JCM 21032 / LMG 3331 / NBRC 15819 / NCTC 12168 / Alc 37) (Ochrobactrum anthropi): fluC, Fluoride-specific ion channel FluC (A6X514; physiological direction left-to-right; by sequence model)
- Brucella melitensis biotype 1 (strain ATCC 23456 / CCUG 17765 / NCTC 10094 / 16M): fluC4, Fluoride-specific ion channel FluC 4 (Q8YCQ8; physiological direction left-to-right; by sequence model); fluC3, Fluoride-specific ion channel FluC 3 (Q8YCQ9; physiological direction left-to-right; by sequence model); fluC2, Fluoride-specific ion channel FluC 2 (Q8YI11; physiological direction left-to-right; by sequence model); fluC1, Fluoride-specific ion channel FluC 1 (Q8YI12; physiological direction left-to-right; by sequence model)
- Brucella suis biovar 1 (strain 1330): fluC4, Fluoride-specific ion channel FluC 4 (Q8FVL9; physiological direction left-to-right; by sequence model); fluC3, Fluoride-specific ion channel FluC 3 (Q8FVM0; physiological direction left-to-right; by sequence model); fluC2, Fluoride-specific ion channel FluC 2 (Q8FZV0; physiological direction left-to-right; by sequence model); fluC1, Fluoride-specific ion channel FluC 1 (Q8FZV1; physiological direction left-to-right; by sequence model)
- Burkholderia ambifaria (strain MC40-6): fluC, Fluoride-specific ion channel FluC (B1YUI2; physiological direction left-to-right; by sequence model)
- Burkholderia cenocepacia (strain ATCC BAA-245 / DSM 16553 / LMG 16656 / NCTC 13227 / J2315 / CF5610) (Burkholderia cepacia (strain J2315)): fluC, Fluoride-specific ion channel FluC (B4EBU8; physiological direction left-to-right; by sequence model)
- Burkholderia cenocepacia (strain HI2424): fluC, Fluoride-specific ion channel FluC (A0K5C2; physiological direction left-to-right; by sequence model)
- Burkholderia lata (strain ATCC 17760 / DSM 23089 / LMG 22485 / NCIMB 9086 / R18194 / 383): fluC, Fluoride-specific ion channel FluC (Q39IS2; physiological direction left-to-right; by sequence model)
- Burkholderia mallei (strain ATCC 23344): fluC, Fluoride-specific ion channel FluC (Q62HU2; physiological direction left-to-right; by sequence model)
- Burkholderia mallei (strain NCTC 10229): fluC, Fluoride-specific ion channel FluC (A2S9C1; physiological direction left-to-right; by sequence model)
- Burkholderia mallei (strain NCTC 10247): fluC, Fluoride-specific ion channel FluC (A3MMS6; physiological direction left-to-right; by sequence model)
- Burkholderia mallei (strain SAVP1): fluC, Fluoride-specific ion channel FluC (A1V1J1; physiological direction left-to-right; by sequence model)
- Burkholderia orbicola (strain AU 1054): fluC, Fluoride-specific ion channel FluC (Q1BYC6; physiological direction left-to-right; by sequence model)
- Burkholderia orbicola (strain MC0-3): fluC, Fluoride-specific ion channel FluC (B1JX66; physiological direction left-to-right; by sequence model)
- Burkholderia pseudomallei (strain 1106a): fluC, Fluoride-specific ion channel FluC (A3NYA3; physiological direction left-to-right; by sequence model)
- Burkholderia pseudomallei (strain 668): fluC, Fluoride-specific ion channel FluC (A3NCH2; physiological direction left-to-right; by sequence model)
- Burkholderia pseudomallei (strain K96243): fluC, Fluoride-specific ion channel FluC (Q63RN4; physiological direction left-to-right; by sequence model)
- Burkholderia thailandensis (strain ATCC 700388 / DSM 13276 / CCUG 48851 / CIP 106301 / E264): fluC, Fluoride-specific ion channel FluC (Q2SYD4; physiological direction left-to-right; by sequence model)
- Burkholderia vietnamiensis (strain G4 / LMG 22486) (Burkholderia cepacia (strain R1808)): fluC, Fluoride-specific ion channel FluC (A4JC72; physiological direction left-to-right; by sequence model)
- Campylobacter fetus subsp. fetus (strain 82-40): fluC, Fluoride-specific ion channel FluC (A0RPI7; physiological direction left-to-right; by sequence model)
- Campylobacter hominis (strain ATCC BAA-381 / DSM 21671 / CCUG 45161 / LMG 19568 / NCTC 13146 / CH001A): fluC, Fluoride-specific ion channel FluC (A7I227; physiological direction left-to-right; by sequence model)
- Campylobacter jejuni (strain RM1221): fluC, Fluoride-specific ion channel FluC (Q5HVP6; physiological direction left-to-right; by sequence model)
- Campylobacter jejuni subsp. jejuni serotype O:2 (strain ATCC 700819 / NCTC 11168): fluC, Fluoride-specific ion channel FluC (Q9PHZ4; physiological direction left-to-right; by sequence model)
- Campylobacter jejuni subsp. jejuni serotype O:23/36 (strain 81-176): fluC, Fluoride-specific ion channel FluC (A1VYM9; physiological direction left-to-right; by sequence model)
- Campylobacter jejuni subsp. jejuni serotype O:6 (strain 81116 / NCTC 11828): fluC, Fluoride-specific ion channel FluC (A8FKU3; physiological direction left-to-right; by sequence model)
- Campylobacter lari (strain RM2100 / D67 / ATCC BAA-1060): fluC, Fluoride-specific ion channel FluC (B9KG48; physiological direction left-to-right; by sequence model)
- Candida albicans (strain SC5314 / ATCC MYA-2876) (Yeast): FEX1, Fluoride export protein 1 (Q5AFH3; physiological direction left-to-right; curator inference; PMID:24173035)
- Canis lupus familiaris (Dog) (Canis familiaris): CLDN4, Claudin-4 (A0A8C0N7E5; by similarity)
- Carboxydothermus hydrogenoformans (strain ATCC BAA-161 / DSM 6008 / Z-2901): fluC2, Fluoride-specific ion channel FluC 2 (Q3AAB1; physiological direction left-to-right; by sequence model); fluC1, Fluoride-specific ion channel FluC 1 (Q3AAB2; physiological direction left-to-right; by sequence model)
- Caulobacter sp. (strain K31): fluC, Fluoride-specific ion channel FluC (B0T2G5; physiological direction left-to-right; by sequence model)
- Caulobacter vibrioides (strain ATCC 19089 / CIP 103742 / CB 15) (Caulobacter crescentus): fluC, Fluoride-specific ion channel FluC (Q9A6V2; physiological direction left-to-right; by sequence model)
- Caulobacter vibrioides (strain NA1000 / CB15N) (Caulobacter crescentus): fluC, Fluoride-specific ion channel FluC (B8GX35; physiological direction left-to-right; by sequence model)
- Cereibacter sphaeroides (strain ATCC 17023 / DSM 158 / JCM 6121 / CCUG 31486 / LMG 2827 / NBRC 12203 / NCIMB 8253 / ATH 2.4.1.) (Rhodobacter sphaeroides): fluC, Fluoride-specific ion channel FluC (Q3J5P3; physiological direction left-to-right; by sequence model)
- Cereibacter sphaeroides (strain ATCC 17029 / ATH 2.4.9) (Rhodobacter sphaeroides): fluC, Fluoride-specific ion channel FluC (A3PGP0; physiological direction left-to-right; by sequence model)
- Chelativorans sp. (strain BNC1): fluC, Fluoride-specific ion channel FluC (Q11HT1; physiological direction left-to-right; by sequence model)
- Chlorobaculum tepidum (strain ATCC 49652 / DSM 12025 / NBRC 103806 / TLS) (Chlorobium tepidum): fluC, Fluoride-specific ion channel FluC (Q8KAQ4; physiological direction left-to-right; by sequence model)
- Chlorobium chlorochromatii (strain CaD3): fluC, Fluoride-specific ion channel FluC (Q3AUE0; physiological direction left-to-right; by sequence model)
- Chlorobium luteolum (strain DSM 273 / BCRC 81028 / 2530) (Pelodictyon luteolum): fluC, Fluoride-specific ion channel FluC (Q3B199; physiological direction left-to-right; by sequence model)
- Chlorobium phaeobacteroides (strain BS1): fluC, Fluoride-specific ion channel FluC (B3EKJ5; physiological direction left-to-right; by sequence model)
- Chlorobium phaeobacteroides (strain DSM 266 / SMG 266 / 2430): fluC, Fluoride-specific ion channel FluC (A1BJH0; physiological direction left-to-right; by sequence model)
- Chloroflexus aurantiacus (strain ATCC 29364 / DSM 637 / Y-400-fl): fluC, Fluoride-specific ion channel FluC (B9LK05; physiological direction left-to-right; by sequence model)
- Chloroflexus aurantiacus (strain ATCC 29366 / DSM 635 / J-10-fl): fluC, Fluoride-specific ion channel FluC (A9WHY7; physiological direction left-to-right; by sequence model)
- Chromobacterium violaceum (strain ATCC 12472 / DSM 30191 / JCM 1249 / CCUG 213 / NBRC 12614 / NCIMB 9131 / NCTC 9757 / MK): fluC, Fluoride-specific ion channel FluC (Q7NWP1; physiological direction left-to-right; by sequence model)
- Chromohalobacter israelensis (strain ATCC BAA-138 / DSM 3043 / CIP 106854 / NCIMB 13768 / 1H11) (Chromohalobacter salexigens): fluC, Fluoride-specific ion channel FluC (Q1QUC2; physiological direction left-to-right; by sequence model)
- Citrifermentans bemidjiense (strain ATCC BAA-1014 / DSM 16622 / JCM 12645 / Bem) (Geobacter bemidjiensis): fluC, Fluoride-specific ion channel FluC (B5EDZ1; physiological direction left-to-right; by sequence model)
- Clostridium acetobutylicum (strain ATCC 824 / DSM 792 / JCM 1419 / IAM 19013 / LMG 5710 / NBRC 13948 / NRRL B-527 / VKM B-1787 / 2291 / W): fluC2, Fluoride-specific ion channel FluC 2 (Q97IQ3; physiological direction left-to-right; by sequence model); fluC1, Fluoride-specific ion channel FluC 1 (Q97IQ4; physiological direction left-to-right; by sequence model)
- Clostridium novyi (strain NT): fluC, Fluoride-specific ion channel FluC (A0Q1L0; physiological direction left-to-right; by sequence model)
- Clostridium perfringens (strain 13 / Type A): fluC, Fluoride-specific ion channel FluC (Q8XLL2; physiological direction left-to-right; by sequence model)
- Clostridium perfringens (strain ATCC 13124 / DSM 756 / JCM 1290 / NCIMB 6125 / NCTC 8237 / Type A): fluC, Fluoride-specific ion channel FluC (Q0TRL0; physiological direction left-to-right; by sequence model)
- Colwellia psychrerythraea (strain 34H / ATCC BAA-681) (Vibrio psychroerythus): fluC, Fluoride-specific ion channel FluC (Q480Q1; physiological direction left-to-right; by sequence model)
- Corynebacterium diphtheriae (strain ATCC 700971 / NCTC 13129 / Biotype gravis): fluC1, Fluoride-specific ion channel FluC 1 (P61388; physiological direction left-to-right; by sequence model); fluC2, Fluoride-specific ion channel FluC 2 (P61784; physiological direction left-to-right; by sequence model)
- Corynebacterium efficiens (strain DSM 44549 / YS-314 / AJ 12310 / JCM 11189 / NBRC 100395): fluC, Fluoride-specific ion channel FluC (Q8FMR6; physiological direction left-to-right; by sequence model)
- Corynebacterium glutamicum (strain ATCC 13032 / DSM 20300 / JCM 1318 / BCRC 11384 / CCUG 27702 / LMG 3730 / NBRC 12168 / NCIMB 10025 / NRRL B-2784 / 534): fluC2, Fluoride-specific ion channel FluC 2 (Q8NMM8; physiological direction left-to-right; by sequence model); fluC1, Fluoride-specific ion channel FluC 1 (Q8NMM9; physiological direction left-to-right; by sequence model)
- Corynebacterium jeikeium (strain K411): fluC2, Fluoride-specific ion channel FluC 2 (Q4JSG6; physiological direction left-to-right; by sequence model); fluC1, Fluoride-specific ion channel FluC 1 (Q4JSG7; physiological direction left-to-right; by similarity)
- Coxiella burnetii (strain CbuK_Q154) (Coxiella burnetii (strain Q154)): fluC, Fluoride-specific ion channel FluC (B6J723; physiological direction left-to-right; by sequence model)
- Coxiella burnetii (strain Dugway 5J108-111): fluC, Fluoride-specific ion channel FluC (A9KG69; physiological direction left-to-right; by sequence model)
- Cricetulus griseus (Chinese hamster) (Cricetulus barabensis griseus): GPHR, Golgi pH regulator (B2ZXD5; by similarity)
- Cronobacter sakazakii (strain ATCC BAA-894) (Enterobacter sakazakii): fluC, Fluoride-specific ion channel FluC (A7MNQ2; physiological direction left-to-right; by sequence model)
- Cupriavidus metallidurans (strain ATCC 43123 / DSM 2839 / NBRC 102507 / CH34) (Ralstonia metallidurans): fluC, Fluoride-specific ion channel FluC (Q1LLY6; physiological direction left-to-right; by sequence model)
- Cupriavidus necator (strain ATCC 17699 / DSM 428 / KCTC 22496 / NCIMB 10442 / H16 / Stanier 337) (Ralstonia eutropha): fluC, Fluoride-specific ion channel FluC (Q8VM97; physiological direction left-to-right; by sequence model)
- Cupriavidus pinatubonensis (strain JMP 134 / LMG 1197) (Cupriavidus necator (strain JMP 134)): fluC, Fluoride-specific ion channel FluC (Q46ZT1; physiological direction left-to-right; by sequence model)
- Cupriavidus taiwanensis (strain DSM 17343 / BCRC 17206 / CCUG 44338 / CIP 107171 / LMG 19424 / R1) (Ralstonia taiwanensis (strain LMG 19424)): fluC, Fluoride-specific ion channel FluC (B3R2M9; physiological direction left-to-right; by sequence model)
- Cutibacterium acnes (strain DSM 16379 / KPA171202) (Propionibacterium acnes): fluC2, Fluoride-specific ion channel FluC 2 (Q6A9N9; physiological direction left-to-right; by sequence model); fluC1, Fluoride-specific ion channel FluC 1 (Q6A9P0; physiological direction left-to-right; by sequence model)
- Cytophaga hutchinsonii (strain ATCC 33406 / DSM 1761 / CIP 103989 / NBRC 15051 / NCIMB 9469 / D465): fluC, Fluoride-specific ion channel FluC (Q11UI4; physiological direction left-to-right; by sequence model)
- Dechloromonas aromatica (strain RCB): fluC, Fluoride-specific ion channel FluC (Q47AF6; physiological direction left-to-right; by sequence model)
- Dehalococcoides mccartyi (strain ATCC BAA-2100 / JCM 16839 / KCTC 5957 / BAV1): fluC, Fluoride-specific ion channel FluC (A5FPL0; physiological direction left-to-right; by sequence model)
- Dehalococcoides mccartyi (strain ATCC BAA-2266 / KCTC 15142 / 195) (Dehalococcoides ethenogenes (strain 195)): fluC, Fluoride-specific ion channel FluC (Q3Z6F1; physiological direction left-to-right; by sequence model)
- Dehalococcoides mccartyi (strain CBDB1): fluC, Fluoride-specific ion channel FluC (Q3ZZ39; physiological direction left-to-right; by sequence model)
- Deinococcus geothermalis (strain DSM 11300 / CIP 105573 / AG-3a): fluC1, Fluoride-specific ion channel FluC 1 (Q1J232; physiological direction left-to-right; by sequence model); fluC2, Fluoride-specific ion channel FluC 2 (Q1J3F4; physiological direction left-to-right; by sequence model)
- Deinococcus radiodurans (strain ATCC 13939 / DSM 20539 / JCM 16871 / CCUG 27074 / LMG 4051 / NBRC 15346 / NCIMB 9279 / VKM B-1422 / R1): fluC, Fluoride-specific ion channel FluC (Q9RXX0; physiological direction left-to-right; by sequence model)
- Desulfitobacterium hafniense (strain Y51): fluC2, Fluoride-specific ion channel FluC 2 (Q24VQ5; physiological direction left-to-right; by sequence model); fluC1, Fluoride-specific ion channel FluC 1 (Q24VQ6; physiological direction left-to-right; by sequence model)
- Desulforapulum autotrophicum (strain ATCC 43914 / DSM 3382 / VKM B-1955 / HRM2) (Desulfobacterium autotrophicum): fluC, Fluoride-specific ion channel FluC (C0QDP8; physiological direction left-to-right; by sequence model)
- Desulfotalea psychrophila (strain LSv54 / DSM 12343): fluC, Fluoride-specific ion channel FluC (Q6AP26; physiological direction left-to-right; by sequence model)
- Desulfovibrio desulfuricans (strain ATCC 27774 / DSM 6949 / MB): fluC, Fluoride-specific ion channel FluC (B8IZV2; physiological direction left-to-right; by sequence model)
- Dichelobacter nodosus (strain VCS1703A): fluC, Fluoride-specific ion channel FluC (A5EX40; physiological direction left-to-right; by sequence model)
- Elusimicrobium minutum (strain Pei191): fluC, Fluoride-specific ion channel FluC (B2KD05; physiological direction left-to-right; by sequence model)
- Enterobacter sp. (strain 638): fluC, Fluoride-specific ion channel FluC (A4W811; physiological direction left-to-right; by sequence model)
- Erwinia tasmaniensis (strain DSM 17950 / CFBP 7177 / CIP 109463 / NCPPB 4357 / Et1/99): fluC, Fluoride-specific ion channel FluC (B2VHL9; physiological direction left-to-right; by sequence model)
- Erythrobacter litoralis (strain HTCC2594): fluC, Fluoride-specific ion channel FluC (Q2ND79; physiological direction left-to-right; by sequence model)
- Escherichia coli (strain 55989 / EAEC): fluC, Fluoride-specific ion channel FluC (B7L9G9; physiological direction left-to-right; by sequence model)
- Escherichia coli (strain ATCC 8739 / DSM 1576 / NBRC 3972 / NCIMB 8545 / WDCM 00012 / Crooks): fluC, Fluoride-specific ion channel FluC (B1IYI2; physiological direction left-to-right; by sequence model)
- Escherichia coli (strain K12 / MC4100 / BW2952): fluC, Fluoride-specific ion channel FluC (C4ZWB3; physiological direction left-to-right; by sequence model)
- Escherichia coli (strain SE11): fluC, Fluoride-specific ion channel FluC (B6I134; physiological direction left-to-right; by sequence model)
- Escherichia coli (strain SMS-3-5 / SECEC): fluC, Fluoride-specific ion channel FluC (B1LKL6; physiological direction left-to-right; by sequence model)
- Escherichia coli (strain UTI89 / UPEC): fluC, Fluoride-specific ion channel FluC (Q1RET6; physiological direction left-to-right; by sequence model)
- Escherichia coli O127:H6 (strain E2348/69 / EPEC): fluC, Fluoride-specific ion channel FluC (B7UKR6; physiological direction left-to-right; by sequence model)
- Escherichia coli O139:H28 (strain E24377A / ETEC): fluC, Fluoride-specific ion channel FluC (A7ZJ12; physiological direction left-to-right; by sequence model)
- Escherichia coli O157:H7: fluC, Fluoride-specific ion channel FluC (P63861; physiological direction left-to-right; by sequence model)
- Escherichia coli O157:H7 (strain EC4115 / EHEC): fluC, Fluoride-specific ion channel FluC (B5YPX2; physiological direction left-to-right; by sequence model)
- Escherichia coli O17:K52:H18 (strain UMN026 / ExPEC): fluC, Fluoride-specific ion channel FluC (B7N9N0; physiological direction left-to-right; by sequence model)
- Escherichia coli O45:K1 (strain S88 / ExPEC): fluC, Fluoride-specific ion channel FluC (B7LI20; physiological direction left-to-right; by sequence model)
- Escherichia coli O6:H1 (strain CFT073 / ATCC 700928 / UPEC): fluC, Fluoride-specific ion channel FluC (P63860; physiological direction left-to-right; by sequence model)
